sodium-type flagellar protein MotY
KEGG ortholog K21218
Symbol: motY

[Pathways]
* Flagellar assembly (map02040)

[Functional classification]
* KEGG Orthology (KO) > Brite Hierarchies > Protein families: signaling and cellular processes > Transporters
* KEGG Orthology (KO) > Brite Hierarchies > Protein families: signaling and cellular processes > Bacterial motility proteins
* Transporters > Other transporters > Pores ion channels
* Bacterial motility proteins > Flagellar system > Flagellar assembly proteins > H and T rings

[Genes in model organisms]
* Pseudomonas aeruginosa PAO1: PA3526

[Cross-references]
* COG: COG2885
* TC: 1.A.30.1

[References]
* McCarter LL. MotY, a component of the sodium-type flagellar motor. J Bacteriol 176:4219-25 (1994) PMID:8021208
